RHEA:19873: steryl-sulfatase

Enzyme classification: EC 3.1.6.2, steryl-sulfatase
Equation: dehydroepiandrosterone 3-sulfate + H2O = 3beta-hydroxyandrost-5-en-17-one + sulfate + H(+)
Left side:
- dehydroepiandrosterone 3-sulfate [dehydroepiandrosterone sulfate(1−)]: CHEBI:57905; formula C19H27O5S, charge -1; SMILES C[C@]12CC[C@H](OS(=O)(=O)[O-])CC1=CC[C@@H]1[C@@H]2CC[C@]2(C)C(=O)CC[C@@H]12
- H2O [water]: CHEBI:15377; formula H2O, charge 0; SMILES O
Right side:
- 3beta-hydroxyandrost-5-en-17-one [dehydroepiandrosterone]: CHEBI:28689; formula C19H28O2, charge 0; SMILES C[C@]12CC[C@H](O)CC1=CC[C@@H]1[C@@H]2CC[C@]2(C)C(=O)CC[C@@H]12
- sulfate: CHEBI:16189; formula O4S, charge -2; SMILES O=S(=O)([O-])[O-]
- H(+) [hydron]: CHEBI:15378; formula H, charge 1; SMILES [H+]
Reaction SMILES (left to right): [H][C@@]12CC=C3C[C@@H](OS(=O)(=O)[O-])CC[C@]3(C)[C@@]1([H])CC[C@]1(C)C(=O)CC[C@@]21[H].[H]O[H]>>[H][C@@]12CC=C3C[C@@H](O)CC[C@]3(C)[C@@]1([H])CC[C@]1(C)C(=O)CC[C@@]21[H].O=S(=O)([O-])[O-].[H+]
Status: approved, chemically balanced.
Gene Ontology function: GO:0004773 steryl-sulfatase activity
Cross-references: MetaCyc STERYL-SULFATASE-RXN; KEGG R03404

Enzymes curated in Swiss-Prot (3 proteins, 3 organisms):
- Homo sapiens (Human): STS, Steryl-sulfatase (P08842; experimental; PMID:10844566, PMID:23466819)
- Mus musculus (Mouse): Sts, Steryl-sulfatase (P50427; by similarity)
- Rattus norvegicus (Rat): Sts, Steryl-sulfatase (P15589; by similarity)

Literature: PMID:23466819, PMID:12657638
